Automatic matches of the figure's words to Homo sapiens gene names (unchecked): LCT, CDIPT, PIK3CB, PIP4K2A, PIP5K1A, PTEN, PLCD3, CDS2, OCRL, PI4KB, PRKCA, DGKQ, DGKB, INPP5B, PI3, ZIC2, BMP4, WNT4, LRP2, GAST, SMO, RAB23, GSK3B, CSNK1G2

Caption: Genes identified in the phosphatidylinositol and hedgehog signaling pathways. Genes reaching statistical significance for the phosphatidylinositol signaling system (panel a) and the hedgehog pathway (panel b) are shown by color highlights (red, Italian dataset; blue, Canadian dataset)
Paper: Pathway-based analysis of primary biliary cirrhosis genome-wide association studies. SP Kar, et al. Genes Immun. ;14(3):179-186. PMC3780793, F1
Pathway figure: Genes identified in the phosphatidylinositol and hedgehog signaling pathways
